Relations of Homo sapiens lanosterol in Recon X, through Pathway Commons
Pathway Commons derived these pairs by rule from the database's reactions. Any PMIDs belong to those reactions, and may not test the pair.

lanosterol is produced from (S)-2,3-epoxysqualene [PMID 5918048, 8593458, 14766201, 17925399, 17925400, 18830876 and 1 more]; 24,25-dihydrolanosterol; 4,4-dimethyl-5alpha-cholesta-8,14,24-trien-3beta-ol [PMID 7946524, 11111101, 11969204]; formate [PMID 7946524, 11969204]; methylene group [PMID 11111101].
lanosterol is used to produce 24,25-dihydrolanosterol [PMID 14404284, 23050906, 24095826]; 4,4-dimethyl-5alpha-cholesta-8,14,24-trien-3beta-ol [PMID 2007571, 3771545, 7946524, 8619637, 10405341, 11111101 and 2 more]; formate [PMID 2007571, 3771545, 7946524, 8619637, 10405341, 11969204 and 1 more]; methylene group [PMID 11111101].
lanosterol reacts with carbon dioxide [PMID 11111101].